adenylyl-sulfate reductase (thioredoxin)
EC 1.8.4.10
Class: Oxidoreductases > Acting on a sulfur group of donors > With a disulfide as acceptor
Systematic name: AMP,sulfite:thioredoxin-disulfide oxidoreductase (adenosine-5'-phosphosulfate-forming)
Also called: thioredoxin-dependent 5'-adenylylsulfate reductase

[Reaction]
* AMP + sulfite + thioredoxin disulfide = 5'-adenylyl sulfate + thioredoxin

[Reactions in KEGG]
* AMP + Sulfite + Thioredoxin disulfide <=> Adenylyl sulfate + Thioredoxin (R07176)

[Substrates]
* AMP; sulfite; thioredoxin disulfide

[Products]
* 5'-adenylyl sulfate; thioredoxin

[Comment]
* Uses adenylyl sulfate, not phosphoadenylyl sulfate, distinguishing this enzyme from EC 1.8.4.8, phosphoadenylyl-sulfate reductase (thioredoxin). Uses thioredoxin as electron donor, not glutathione or other donors, distinguishing it from EC 1.8.4.9 [adenylyl-sulfate reductase (glutathione)] and EC 1.8.99.2 (adenylyl-sulfate reductase).

[Orthologs]
* phosphoadenosine phosphosulfate reductase (cysH, K00390): budding yeast MET16; E. coli cysH

[History]
* EC 1.8.4.10 created 2003

[References]
* Bick JA et al. Identification of a new class of 5'-adenylylsulfate (APS) reductases from sulfate-assimilating bacteria. J Bacteriol 182:135-42 (2000) PMID:10613872
* Abola AP et al. Reduction of adenosine-5'-phosphosulfate instead of 3'-phosphoadenosine-5'-phosphosulfate in cysteine biosynthesis by Rhizobium meliloti and other members of the family Rhizobiaceae. J Bacteriol 181:5280-7 (1999) PMID:10464198
* Williams SJ et al. 5'-adenosinephosphosulfate lies at a metabolic branch point in mycobacteria. J Biol Chem 277:32606-15 (2002) PMID:12072441
* Neumann S et al. Characterization of the cys gene locus from Allochromatium vinosum indicates an unusual sulfate assimilation pathway. Mol Biol Rep 27:27-33 (2000) PMID:10939523
